2-14:0-lysoPG (cpd26437) in ModelSEED biochemistry

formula C20H40O9P, charge -1, mass 456.0; SMILES CCCCCCCCCCCCCC(=O)O[C@H](CO)COP(=O)([O-])OC[C@@H](O)CO; InChIKey NHYJQQUDLXESED-RBUKOAKNSA-M

Synonyms: 2-14:0-lysophosphatidylglycerol; 2-Acyl-sn-glycero-3-phosphoglycerol (n-C14:0)

MetaCyc CPD0-2173

Formed in:
- H2O [inside] + ATP [inside] + 2-14:0-lysoPG [inside] => ADP [inside] + Phosphate [inside] + H+ [inside] + 2-14:0-lysoPG [outside] (rxn18346, EC 3.6.3.1)